Relations of Homo sapiens PCGF1 in Comparative Toxicogenomics Database, through Pathway Commons
Gene-to-gene relations here were derived automatically, often by joining two papers through a shared chemical. They need not mean that one gene acts on the other.

PCGF1 has its state changed by AQP7 [PMID 11972053, 32406909]; AQP9 [PMID 11972053, 19341753, 32406909]; AS3MT [PMID 28537708, 32406909]; CTSL [PMID 23968587, 32406909]; GSTO1 [PMID 16930657, 32406909]; PNP [PMID 12928150, 19248796, 32406909]; SLCO1B1 [PMID 16479312, 32406909].
PCGF1 is affected by 2,3,7,8-tetrachlorodibenzodioxine [PMID 19684285]; Lactic Acid [PMID 30851411]; N(alpha)-methyl-L-tryptophan [PMID 31054353]; Vitamin E [PMID 19244175]; aflatoxin B1 [PMID 27153756]; all-trans-retinoic acid [PMID 23724009]; aristolochic acid A [PMID 33212167]; arsenite(3-) [PMID 32406909]; atrazine [PMID 22378314]; benzo[a]pyrene diol epoxide I [PMID 19150397, 20018196]; cannabidiol [PMID 27918106]; copper(II) sulfate [PMID 19549813]; cycloheximide [PMID 19684285]; cyclosporin A [PMID 20106945, 25562108]; doxorubicin [PMID 29803840]; iron dichloride [PMID 35984750]; niclosamide [PMID 31398420, 36318118]; phenobarbital [PMID 19159669]; sunitinib [PMID 31533062]; valproic acid [PMID 29154799].
PCGF1 is in a complex with G3BP1.